HPr-Ser46-phosphate (cpd16180) in ModelSEED biochemistry

Formed in:
- ATP + HPr <=> ADP + HPr-Ser46-phosphate (rxn11108)
Consumed in:
- Phosphate + HPr-Ser46-phosphate <=> PPi + HPr (rxn11109)